mTOR-RAPTOR complex

Organism: Homo sapiens

Subunits:
Serine/threonine-protein kinase mTOR (MTOR, UniProt P42345), EC 2.7.11.1. Kinase subunit of both mTORC1 and mTORC2, which regulate cell growth and survival in response to nutrient and hormonal signals. mTORC1 is activated in response to growth factors or amino-acids. Amino-acid-signaling to mTORC1 is mediated by Rag GTPases, which cause amino-acid-induced relocalization of mTOR within the endomembrane system. Growth factor-stimulated mTORC1 activation involves AKT1-mediated phosphorylation of TSC1-TSC2, which leads to the activation of the RHEB GTPase that potently activates the protein kinase activity of mTORC1. Activated mTORC1 up-regulates protein synthesis by phosphorylating key regulators of mRNA translation and ribosome synthesis. mTORC1 phosphorylates EIF4EBP1 and releases it from inhibiting the elongation initiation factor 4E (eiF4E). mTORC1 phosphorylates and activates S6K1 at 'Thr-421', which then promotes protein synthesis by phosphorylating PDCD4 and targeting it for degradation. mTORC2 is also activated by growth factors, but seems to be nutrient- insensitive. mTORC2 seems to function upstream of Rho GTPases to regulate the actin cytoskeleton, probably by activating one or more Rho-type guanine nucleotide exchange factors. mTORC2 promotes the serum-induced formation of stress-fibers or F-actin. mTORC2 plays a critical role in AKT1 'Ser-473' phosphorylation, which may facilitate the phosphorylation of the activation loop of AKT1 on 'Thr-308' by PDK1 which is a prerequisite for full activation. mTORC2 regulates the phosphorylation of SGK1 at 'Ser-422'. mTORC2 also modulates the phosphorylation of PRKCA on 'Ser-657'
Target of rapamycin complex subunit LST8 (MLST8, UniProt Q9BVC4). Subunit of both mTORC1 and mTORC2, which regulates cell growth and survival in response to nutrient and hormonal signals. mTORC1 is activated in response to growth factors or amino acids. Growth factor-stimulated mTORC1 activation involves a AKT1-mediated phosphorylation of TSC1-TSC2, which leads to the activation of the RHEB GTPase that potently activates the protein kinase activity of mTORC1. Amino acid-signaling to mTORC1 requires its relocalization to the lysosomes mediated by the Ragulator complex and the Rag GTPases. Activated mTORC1 up-regulates protein synthesis by phosphorylating key regulators of mRNA translation and ribosome synthesis. mTORC1 phosphorylates EIF4EBP1 and releases it from inhibiting the elongation initiation factor 4E (eiF4E). mTORC1 phosphorylates and activates S6K1 at 'Thr-389', which then promotes protein synthesis by phosphorylating PDCD4 and targeting it for degradation. Within mTORC1, LST8 interacts directly with MTOR and enhances its kinase activity. In nutrient-poor conditions, stabilizes the MTOR-RPTOR interaction and favors RPTOR-mediated inhibition of MTOR activity. mTORC2 is also activated by growth factors, but seems to be nutrient-insensitive. mTORC2 seems to function upstream of Rho GTPases to regulate the actin cytoskeleton, probably by activating one or more Rho-type guanine nucleotide exchange factors. mTORC2 promotes the serum-induced formation of stress-fibers or F-actin. mTORC2 plays a critical role in AKT1 'Ser-473' phosphorylation, which may facilitate the phosphorylation of the activation loop of AKT1 on 'Thr-308' by PDK1 which is a prerequisite for full activation. mTORC2 regulates the phosphorylation of SGK1 at 'Ser-422'. mTORC2 also modulates the phosphorylation of PRKCA on 'Ser-657'.
Regulatory-associated protein of mTOR (RPTOR, UniProt Q8N122). Involved in the control of the mammalian target of rapamycin complex 1 (mTORC1) activity which regulates cell growth and survival, and autophagy in response to nutrient and hormonal signals; functions as a scaffold for recruiting mTORC1 substrates. mTORC1 is activated in response to growth factors or amino acids. Growth factor-stimulated mTORC1 activation involves a AKT1-mediated phosphorylation of TSC1-TSC2, which leads to the activation of the RHEB GTPase that potently activates the protein kinase activity of mTORC1. Amino acid-signaling to mTORC1 requires its relocalization to the lysosomes mediated by the Ragulator complex and the Rag GTPases. Activated mTORC1 up-regulates protein synthesis by phosphorylating key regulators of mRNA translation and ribosome synthesis. mTORC1 phosphorylates EIF4EBP1 and releases it from inhibiting the elongation initiation factor 4E (eiF4E). mTORC1 phosphorylates and activates S6K1 at 'Thr-389', which then promotes protein synthesis by phosphorylating PDCD4 and targeting it for degradation. Involved in ciliogenesis.